Regulon: YybA regulon
Organism: Oceanobacillus iheyensis HTE831
Source: RegPrecise 3
Regulator type: Transcription factor
Regulation mode: repressor
Size: 2 genes in 1 operons
Method: comparative genomics reconstruction; positions are relative to the first gene's start codon
Biological process: Polyamine homeostasis
Regulator family: MarR
Regulator locus tag: OB1246
Regulog: YybA - Bacillales

Regulated operons:
Operon yybA-paiA
  Sites: TTTTTGTTGCAAATACAACATAAT at -91 (score 7); TAAATGTTGCATTTGCAACAAAAA at -43 (score 6.6)
  yybA (OB1246): Transcriptional regulator, MarR family
  paiA (OB1247): N1-spermidine/spermine acetyltransferase
